Pathway: N(7)-methylguanine-tRNA biosynthesis
Organism: Acinetobacter baylyi (strain ATCC 33305 / BD413 / ADP1)

Class: tRNA modification

Member: tRNA (guanine-N(7)-)-methyltransferase, gene trmB (ACIAD1302), UniProt Q6FCN6, EC 2.1.1.33
  guanosine(46) in tRNA + S-adenosyl-L-methionine = N(7)-methylguanosine(46) in tRNA + S-adenosyl-L-homocysteine [RHEA:42708]
  Evidence for the pathway: by sequence model
